lipid IVA biosynthesis (E. coli) (MetaCyc pathway; reactions matched in BKMS-react)

1. UDP-2,3-bis((R)-3-hydroxytetradecanoyl)-alpha-D-glucosamine + 2,3-bis((R)-3-hydroxytetradecanoyl)-alpha-D-glucosaminyl 1-phosphate = UDP + 2,3-bis((R)-3-hydroxytetradecanoyl)-beta-D-glucosaminyl-(1->6)-2,3-bis((R)-3-hydroxytetradecanoyl)-alpha-D-glucosaminyl 1-phosphate
   enzyme: lipid-A-disaccharide synthase (EC 2.4.1.182) [Escherichia coli K-12 lpxB; Arabidopsis thaliana LPXB]
   note: natural substrates
   ids: KEGG R04606; MetaCyc LIPIDADISACCHARIDESYNTH-RXN; SABIO-RK 4275; BRENDA BS355101,BS422082
2. ATP + 2,3-bis(3-hydroxytetradecanoyl)-D-glucosaminyl-(beta-D-1,6-)-2,3-bis(3-hydroxytetradecanoyl)-D-glucosaminyl beta-phosphate = ADP + 2,3,2',3'-tetrakis(3-hydroxytetradecanoyl)-D-glucosaminyl-1,6-beta-D-glucosamine 1,4'-bisphosphate
   enzyme: tetraacyldisaccharide 4'-kinase (EC 2.7.1.130) [Escherichia coli K-12 lpxK; Arabidopsis thaliana LPXK]
   note: natural substrates
   ids: KEGG R04657; MetaCyc RXN-22485,TETRAACYLDISACC4KIN-RXN; BRENDA BS357197
3. (3R)-3-hydroxymyristoyl-[acyl-carrier protein] + UDP-3-O-((3R)-3-hydroxymyristoyl)-alpha-D-glucosamine = UDP-2,3-bis((3R)-3-hydroxymyristoyl)-alpha-D-glucosamine + holo-[acyl-carrier protein]
   enzyme: UDP-3-O-(3-hydroxyacyl)glucosamine N-acyltransferase (EC 2.3.1.191) [Escherichia coli K-12 lpxD; Arabidopsis thaliana LPXD1]
   note: natural substrates
   ids: KEGG R04550; MetaCyc UDPHYDROXYMYRGLUCOSAMNACETYLTRANS-RXN; SABIO-RK 4226; BRENDA BS402283
4. UDP-3-O-((R)-3-hydroxymyristoyl)-N-acetylglucosamine + H2O = UDP-3-O-((R)-3-hydroxymyristoyl)-D-glucosamine + acetate
   enzyme: UDP-3-O-acyl-N-acetylglucosamine deacetylase (EC 3.5.1.108) [Escherichia coli K-12 lpxC; Arabidopsis thaliana LPXC1, LPXC2, LPXC3, LPXC4, LPXC5]
   note: natural substrates
   ids: KEGG R04587; MetaCyc UDPACYLGLCNACDEACETYL-RXN; SABIO-RK 4257; BRENDA BS402962
5. UDP-2-N,3-O-bis[(3R)-3-hydroxytetradecanoyl]-alpha-D-glucosamine + H2O = 2-N,3-O-bis[(3R)-3-hydroxytetradecanoyl]-alpha-D-glucosaminyl 1-phosphate + UMP
   enzyme: UDP-2,3-diacylglucosamine diphosphatase (EC 3.6.1.54) [Escherichia coli K-12 lpxH]
   note: natural substrates
   ids: KEGG R04549; MetaCyc LIPIDXSYNTHESIS-RXN; BRENDA BS454662
6. (3R)-3-Hydroxytetradecanoyl-[acyl-carrier protein] + UDP-N-acetyl-alpha-D-glucosamine <=> Acyl-carrier protein + UDP-3-O-(3-hydroxytetradecanoyl)-N-acetylglucosamine
   enzyme: acyl-[acyl-carrier-protein]-UDP-N-acetylglucosamine O-acyltransferase (EC 2.3.1.129) [Escherichia coli K-12 lpxA; Arabidopsis thaliana LPXA]
   note: natural substrates, generic, protein
   ids: KEGG R04567; MetaCyc UDPNACETYLGLUCOSAMACYLTRANS-RXN
Gene names in square brackets are Swiss-Prot proteins with that EC number.